MNXR199752: reaction in the MetaNetX namespace

Reaction: 2,3-dihydroxy-3-methylbutanoyl-[PCP1 domain within HctE NRPS] + a 7,7-dichloro-3-hydroxyl-2-methyloctanoyl-[acp domain within HctD PKS] = a holo acp domain within [HctD PKS] + 2-[(7,7-dichloro-3-hydroxy-2-methyloctanoyl)oxy]-3-hydroxy-3-methylbutanoyl-[PCP1 domain within HctE NRPS]
Mass and charge balanced.
Compounds:
- 2,3-dihydroxy-3-methylbutanoyl-[PCP1 domain within HctE NRPS] (MNXM1562627; metacycM:3-OH-3-Me-2-hydroxybutanoyl-HctE-PCP1-Domain), C19H33N3O11PS*2, charge -1, SMILES [*]N[C@@H](COP(=O)([O-])OCC(C)(C)[C@@H](O)C(=O)NCCC(=O)NCCSC(=O)C(O)C(C)(C)O)C([*])=O
- a 7,7-dichloro-3-hydroxyl-2-methyloctanoyl-[acp domain within HctD PKS] (MNXM1562659; metacycM:7-7-Dichloro-3-OH-2-Me-Octanoyl-HctD), C23H39Cl2N3O10PS*2, charge -1, SMILES [*]N[C@@H](COP(=O)([O-])OCC(C)(C)[C@@H](O)C(=O)NCCC(=O)NCCSC(=O)C(C)C(O)CCCC(C)(Cl)Cl)C([*])=O
- a holo acp domain within [HctD PKS] (MNXM1562902; metacycM:HctD-ACP-Domain), C14H25N3O8PS*2, charge -1, SMILES [*]N[C@@H](COP(=O)([O-])OCC(C)(C)[C@@H](O)C(=O)NCCC(=O)NCCS)C([*])=O
- 2-[(7,7-dichloro-3-hydroxy-2-methyloctanoyl)oxy]-3-hydroxy-3-methylbutanoyl-[PCP1 domain within HctE NRPS] (MNXM1562903; metacycM:HctE-Intermediate-1), C28H47Cl2N3O13PS*2, charge -1, SMILES [*]N[C@@H](COP(=O)([O-])OCC(C)(C)[C@@H](O)C(=O)NCCC(=O)NCCSC(=O)C(OC(=O)C(C)C(O)CCCC(C)(Cl)Cl)C(C)(C)O)C([*])=O

The same reaction in each source database:
- MetaCyc RXN-23060: a 7,7-dichloro-3-hydroxyl-2-methyloctanoyl-[acp domain within HctD PKS] + 2,3-dihydroxy-3-methylbutanoyl-[PCP1 domain within HctE NRPS] => a holo acp domain within [HctD PKS] + 2-[(7,7-dichloro-3-hydroxy-2-methyloctanoyl)oxy]-3-hydroxy-3-methylbutanoyl-[PCP1 domain within HctE NRPS]
